Lrp12 (MGI:MGI:2443132)
GO-CAM causal activity model. Organism: Mus musculus.

Annotated activities:
- Lrp12 has no recorded molecular function [GO_REF:0000015]
- Lrp12 acts causally upstream of or within neuron projection development [PMID 26639854]
- Lrp12 acts causally upstream of or within neuron migration [PMID 26639854]